ABCG8
Organism: Homo sapiens

Complexes listed under this subunit:
- ABCG5-ABCG8 complex: ABCG8 x2, ABCG5 x2 [CORUM, Compleat, PDB; PMID 14504269, 20210363; PDB:5do7, PDB:8cub, PDB:7r89, PDB:7r87, PDB:7jr7, PDB:7r88, PDB:7r8b, PDB:7r8a]